ST6GALNAC5 (Homo sapiens): relations recorded in Comparative Toxicogenomics Database
Gene-to-gene relations here were derived automatically, often by joining two papers through a shared chemical. They need not mean that one gene acts on the other.

ST6GALNAC5 has its expression controlled by NOG [PMID 27188386].
ST6GALNAC5 is affected by (+)-catechin [PMID 24763279]; (-)-epigallocatechin 3-gallate [PMID 22079256]; Aflatoxin B2 alpha [PMID 30157460]; Arsenic [PMID 25304211]; CGP 52608 [PMID 28238834]; Didecyldimethylammonium [PMID 32763356]; N-methyl-4-phenylpyridinium [PMID 24810058]; S-(1,2-dichlorovinyl)-L-cysteine [PMID 35811015]; acrylamide [PMID 28959563, 32763439]; all-trans-retinoic acid [PMID 18052213, 21934132, 23724009]; arsenite(3-) [PMID 23974009]; benzo[a]pyrene [PMID 27901495]; carbamazepine [PMID 25979313]; dorsomorphin [PMID 27188386]; entinostat [PMID 26272509, 27188386]; fonofos [PMID 22847954]; formaldehyde [PMID 20655997]; hydroquinone [PMID 31256213]; lipopolysaccharide [PMID 35811015]; methotrexate [PMID 17379860]; methylmercury chloride [PMID 28001369]; nickel atom [PMID 25583101]; panobinostat [PMID 26272509, 27188386]; parathion [PMID 22847954]; phenylmercury acetate [PMID 27188386].
ST6GALNAC5 is affected by potassium chromate [PMID 22079256]; silicon dioxide [PMID 25351596]; sodium arsenite [PMID 28589171]; sunitinib [PMID 31533062]; terbufos [PMID 22847954]; trichostatin A [PMID 24935251, 26272509, 27188386]; valproic acid [PMID 23179753, 24935251, 25979313, 26272509, 27188386, 28001369].
ST6GALNAC5 is in a complex with RORA.